cadmium acetate
Gobius niger, Comparative Toxicogenomics Database, MeSH C028031

Cadmium acetate results in increased expression of mRNA:
- CASP3, HSP70 (PMID 15862569)

Cadmium acetate results in increased activity of protein:
- CASP3 (PMID 15862569)
